hsa-miR-922
Homo sapiens, miRTarBase

Content: experimentally tested microRNA to target interactions; genes are those of the organism named

Repressed targets with strong evidence (2):
- ARID2 (AT-rich interaction domain 2): Luciferase reporter assay, Western blotting, qRT-PCR; PMID 33786634
- CYLD (CYLD lysine 63 deubiquitinase): Luciferase reporter assay, qRT-PCR, Western blot; PMID 28184924

Weak evidence from HITS-CLIP, PMID 19536157 (11):
MED23, ZNF154, TFAP2C, TMED9, ZBTB8B, DGKE, HOMER2, GRID1, ZNF706, SLC39A11, KREMEN1

Weak evidence from HITS-CLIP, PMID 23313552 (9):
ATP1B3 GDPD5 NAP1L4 RBM12B SCAMP3 TAX1BP3 TLCD5 TM9SF3 TMEM248

Weak evidence from HITS-CLIP, PMID 23824327 (7):
- ABCC12 (ATP binding cassette subfamily C member 12)
- ADRA2B (adrenoceptor alpha 2B)
- FOXI2 (forkhead box I2)
- KDELR1 (KDEL endoplasmic reticulum protein retention receptor 1)
- KLHL27 (kelch like family member 27)
- MNT (MAX network transcriptional repressor)
- RASSF4 (Ras association domain family member 4)

Weak evidence from PAR-CLIP, PMID 20371350 (18):
- NCKAP1 (NCK associated protein 1)
- XKR7 (XK related 7)
- SP1 (Sp1 transcription factor)
- TRMT9B (tRNA methyltransferase 9B (putative))
- UBE3C (ubiquitin protein ligase E3C)
- POLQ (DNA polymerase theta)
- ZFP28 (ZFP28 zinc finger protein)
- CRKL (CRK like proto-oncogene, adaptor protein)
- CMTM4 (CKLF like MARVEL transmembrane domain containing 4)
- KRT33B (keratin 33B)
- CCDC88C (coiled-coil and HOOK domain protein 88C)
- FZD9 (frizzled class receptor 9)
- UBE2H (ubiquitin conjugating enzyme E2 H)
- MAP2K6 (mitogen-activated protein kinase kinase 6)
- SRRM4 (serine/arginine repetitive matrix 4)
- CCNY (cyclin Y)
- RAB3IP (RAB3A interacting protein)
- RUNX1 (RUNX family transcription factor 1)

Weak evidence from PAR-CLIP, PMID 21572407 (19):
NPTN, HIGD1A, ZBTB10, DUSP14, GALNT1, GPR27, LIN7C, ZBTB44, MBD4, RLIM, PHC3, ENTPD1, PDCD1, CLIP4, GABPA, LRRFIP2, HOXD13, PAK2, PHLPP2

Weak evidence from PAR-CLIP, PMID 22012620 (4):
- CCDC14 (coiled-coil domain containing 14)
- DSTYK (dual serine/threonine and tyrosine protein kinase)
- MID1 (midline 1)
- MIER1 (MIER1 transcriptional regulator)

Weak evidence from PAR-CLIP, PMID 22100165 (6):
- ATP13A4 (ATPase 13A4)
- CPEB4 (cytoplasmic polyadenylation element binding protein 4)
- CYRIB (CYFIP related Rac1 interactor B)
- PCBD2 (pterin-4 alpha-carbinolamine dehydratase 2)
- PLA2G5 (phospholipase A2 group V)
- TNFSF15 (TNF superfamily member 15)

Weak evidence from PAR-CLIP, PMID 22291592 (3):
CD180, CAMK4, ANKRD65

Weak evidence from PAR-CLIP, PMID 23446348 (15):
AKR1B10, BTBD19, CDK6, CPEB3, EN2, G3BP2, GOLGA7, HAUS3, KLHL15, NRAS, PAFAH1B2, RAMAC, SBNO1, TRUB2, ZNF417

Weak evidence from PAR-CLIP, PMID 23592263 (37):
STMP1, TRAF1, RUBCN, CPSF7, PEDS1-UBE2V1, PCGF3, TNRC6A, BACC1, ZBTB33, IDH3A, AVL9, PABPN1, STAT3, ETV7, BCL2L2-PABPN1, ZNF641, KCTD15, MATCAP1, WBP2, SHOC2, SSRP1, STX6, VSIR, DUSP2, MTHFD2,
ARMH3, AP4E1, TAF1D, PEDS1, FEM1A, LAMC1, SLC36A1, ABHD2, PCBP1, CALU, LAMA4, UBE2V1

Weak evidence from PAR-CLIP, PMID 23708386 (2):
- HEYL (hes related family bHLH transcription factor with YRPW motif like)
- TRADD (TNFRSF1A associated via death domain)

Weak evidence from PAR-CLIP, PMID 24398324 (3):
DCTN5, KIF5B, ZNF460

Weak evidence from PAR-CLIP, PMID 26701625 (18):
AP3M1, BCL2L1, CLEC2D, CLU, COPZ1, ELFN2, GNAI2, KIAA1143, NIBAN2, PDXK, PPP6R3, PRR14L, SEC61A1, SLIT3, SPRYD3, STK10, TMUB1, VASP

Weak evidence from PAR-CLIP, PMID 27292025 (8):
- MIEF2 (mitochondrial elongation factor 2)
- MINK1 (misshapen like kinase 1)
- YARS1 (tyrosyl-tRNA synthetase 1)
- GIPC1 (GIPC PDZ domain containing family member 1)
- KRTAP5-4 (keratin associated protein 5-4)
- RNFT2 (ring finger protein, transmembrane 2)
- NDUFAF3 (NADH:ubiquinone oxidoreductase complex assembly factor 3)
- ABCG8 (ATP binding cassette subfamily G member 8)
